ACSL1 (Homo sapiens): relations recorded in PathBank
Pathway Commons derived these pairs by rule from the database's reactions. Any PMIDs belong to those reactions, and may not test the pair.

ACSL1 catalyses a step that follows the step catalysed by AANAT [PMID 1531127, 8661026, 10548543, 10722724, 13084583, 15292367 and 2 more]; ACOT12 [PMID 238571, 1531127, 2901103, 6109001, 10548543, 10843999 and 19 more]; AGPAT1 [PMID 838734, 1531127, 9212163, 9461603, 10548543, 15292367 and 11 more]; AGPAT5 [PMID 1531127, 9212163, 9461603, 10548543, 15292367, 15367102 and 11 more]; AWAT1 [PMID 7061494, 10548543, 15671038, 18024425, 20480548]; BAAT [PMID 1531127, 2037576, 8034703, 9153233, 9784915, 10092594 and 21 more]; COASY [PMID 1531127, 10548543, 11923312, 11994049, 14514684, 15292367 and 2 more]; DGAT1 [PMID 1531127, 9756920, 10548543, 11481335, 11672446, 14521909 and 4 more]; FASN [PMID 1531127, 2669958, 7567999, 9759482, 9784915, 10479480 and 13 more]; GNPNAT1 [PMID 1531127, 10548543, 15292367, 17379924, 17681178, 18675810]; GPAM [PMID 10548543, 17379924, 17681178, 18238778, 18718904, 19336658]; HIBCH [PMID 1531127, 8824301, 10548543, 13457352, 15292367]; HMGCS1 [PMID 1358203, 1531127, 7913309, 10548543, 15292367, 17379924 and 1 more]; HMGCS2 [PMID 1358203, 1531127, 7893153, 9784915, 10479480, 10548543 and 3 more]; NAT2 [PMID 9024171, 10548543, 17379924, 17681178, 19842618].
ACSL1 catalyses a step that precedes the step catalysed by AGPAT1; GPAM; GUK1; NME6 [PMID 1735445, 1988962, 2355017, 6361812, 7061426, 7150652 and 5 more]; NT5C; PKLR [PMID 1735445, 1988962, 2355017, 6361812, 7892212, 9784915 and 1 more].